# (4S)-limonene synthase
KEGG ortholog K15088
EC: 4.2.3.16

Reactions catalysed:
- Geranyl diphosphate <=> (S)-Limonene + Diphosphate (R02013)

Pathways:
- Monoterpenoid biosynthesis (map00902)
- Metabolic pathways (map01100)
- Biosynthesis of secondary metabolites (map01110)

Functional classification:
- Enzymes > 4. Lyases > 4.2  Carbon-oxygen lyases > 4.2.3  Acting on phosphates > 4.2.3.16  (4S)-limonene synthase

Cross-references:
- GO: 0050552

References:
- Colby SM et al. 4S-limonene synthase from the oil glands of spearmint (Mentha spicata). cDNA isolation, characterization, and bacterial expression of the catalytically active monoterpene cyclase. J Biol Chem 268:23016-24 (1993) PMID:8226816
